Subunit: RACK1
Organism: Homo sapiens

Complexes listed under this subunit:
RACK1 x3 [PDB; PDB:4aow]
ITGB1-RACK1 complex: ITGB1, RACK1 [CORUM; PMID 9442085]
ITGB2-RACK1 complex: ITGB2, RACK1 [CORUM; PMID 9442085]
FERMT3-RACK1 complex: RACK1, FERMT3 [CORUM; PMID 22334666]
ABCB1-ANXA2-RACK1-SRC complex: ANXA2, ABCB1, SRC, RACK1 [CORUM; PMID 27754360]
IGF-Ncore: SGK1, IGFBP1, IGF2R, PTPN2, PTPN1, NEDD4, ARRB1, PTEN, PPP4C, RACK1, MDM2, PTPN11, GRB10, GRAP, PPP4R3A, SIRT1 [Compleat]
JAK-STAT-Ncore: SOCS3, SOCS1, IRAK2, PIAS1, PIAS2, PTPRC, PTPN2, PTPN1, PTPN6, IRAK1, RACK1, PTPN11, PIAS4, STAM, IL22RA2, SH2B1, CISH, PIAS3 [Compleat]